SUM1-RFM1-HST1 histone deacetylase complex
Organism: Saccharomyces cerevisiae S288C
Complex Portal accession: CPX-1384
Also called: SUM1 complex

Histone deacetylase complex which represses the expression of middle sporulation genes during vegetative growth. The histone H3 specific methyltransferase SET1 (P38827) promotes association of the locus-specific SUM1-RFM1-HST1 repressor complex with the middle sporulation element in the promoter region of a subset of genes. Once bound, the complex maintains histone H4 lys-5 in a deacetylated state. The complex is also required for full initiation capacity of ORC-mediated replication initiation at consensus sequence within origins of replication in the genome.

Gene Ontology: regulation of transcription by RNA polymerase II (GO:0006357); regulation of sporulation (GO:0043937); regulation of DNA-dependent DNA replication initiation (GO:0030174); histone deacetylase complex (GO:0000118); histone deacetylase activity (GO:0004407)

Components:
1. zinc(2+) (CHEBI:29105), 1 copy
2. SUM1 (Suppressor of mar1-1 protein, UniProt P46676)
3. HST1 (NAD-dependent protein deacetylase HST1, UniProt P53685), 1 copy
4. RFM1 (Repression factor of MSEs protein 1, UniProt Q12192)

EC: 3.5.1
Evidence: biological system reconstruction evidence based on inference from background scientific knowledge used in manual assertion (ECO:0005547)